Reaction: UDP + H(+) + 4-O- beta -D-glucosyl-daphnetin = UDP-alpha-D-glucose + 7,8-dihydroxycoumarin
Mass and charge balanced.

The same reaction in each source database:
- MetaCyc: UDP-alpha-D-glucose + daphnetin => UDP + 4-O- beta -D-glucosyl-daphnetin + H+
- ModelSEED: UDP-glucose + Daphnetin = UDP + 4-O- beta -D-glucosyl-daphnetin

Names: hydroxycinnamte 4-beta-glucosyltransferase; hydroxycinnamate 4-beta-glucosyltransferase
EC numbers: 2.4.1.126 (hydroxycinnamate 4-beta-glucosyltransferase)
Source identifiers: MetaCyc RXN-13450, ModelSEED rxn43797
MetaNetX MNXR143849
